Organisms with evidence: Vitis vinifera
Source: PlantCyc 17.0

Reactions in order:
1. α-amyrin + a reduced [NADPH-hemoprotein reductase] + dioxygen => uvaol + an oxidized [NADPH-hemoprotein reductase] + H2O (EC 1.14.13)
   enzyme: α-amyrin 28-monooxygenase [Vitis vinifera], gene not recorded; evidence: PMID 22039103. Note: A cytochrome P450-dependent oxidase (CYP716A15) has been identified through gene coexpression analysis in Medicago truncatula with β-amyrin synthase as expressed reference protein. Two homologs of the Medicago truncatula CYP716A12, i.e. CYP716A15 and CYP716A17 (75.3 and 75.1% amino acid identities, respectively), have been obtained from the cytochrome P450's listed for Vitis vinifera and tested for α-amyrin 28-oxidase activity. CYP716A15 was tested in in vivo and in vitro experiments with α-amyrin as substrate and found to be a multifunctional enzyme that functions as α-amyrin 28-oxidase. When expressed in insect cells the recombinant microsomes carrying CYP716A15 converted α-amyrin into ursolate in vitro. The in vivo coexpression of CYP716A12 in engineered yeast cells together with β-amyrin synthase and CPR (Cyt P450 reductase, a redox partner of CYP) yielded two more intermediates, uvaol and with high probability ursolic aldehyde. Hence, α-amyrin 28-oxidase catalyzed three sequential oxidative steps carrying out enzyme activities as α-amyrin 28-monooxygenase converting α-amyrin to uvaol, uvaol dehydrogenase catalyzing the formation of ursolic aldehyde from uvaol and ursolic aldehyde 28-monooxygenase which finally transforms ursolic aldehyde to ursolate. CYP716A15 was highly expressed in stem and fruit skin, especially at the young and intermediate stages.
   enzyme: α-amyrin 28-monooxygenase [Medicago truncatula], encoded by CYP716A12; evidence: PMID 22039103. Note: A cytochrome P450-dependent oxidase (CYP716A12) has been identified through gene coexpression analysis in Medicago truncatula with β-amyrin synthase as expressed reference protein. CYP716A12 was tested in in vivo and in vitro experiments with α-amyrin as substrate and found to be a multifunctional enzyme that functions as α-amyrin 28-oxidase. When expressed in insect cells the recombinant microsomes carrying CYP716A12 converted α-amyrin into ursolate, lupeol into betulinate and β-amyrin into oleanolate in vitro. The in vivo coexpression of CYP716A12 in engineered yeast cells together with β-amyrin synthase and CPR (Cyt P450 reductase, a redox partner of CYP) yielded two more intermediates, uvaol and with high probability ursolic aldehyde. Hence, α-amyrin 28-oxidase catalyzed three sequential oxidative steps carrying out enzyme activities as α-amyrin 28-monooxygenase converting α-amyrin to uvaol, uvaol dehydrogenase catalyzing the formation of ursolic aldehyde from uvaol and ursolic aldehyde 28-monooxygenase which finally transforms ursolic aldehyde to ursolate. Furthermore, the in vivo coexpression of CYP716A12 in engineered yeast cells together with β-amyrin synthase and CPR (Cyt P450 reductase, a redox partner of CYP) yielded two more intermediates, betulin and with high probability betulinic aldehyde. Hence, lupeol 28-oxidase catalyzed three sequential oxidative steps carrying out enzyme activities as lupeol 28-monooxygenase converting lupeol to betulin, betulin dehydrogenase catalyzing the formation of betulinic aldehyde from betulin and betulinc aldehyde 28-monooxygenase which finally transforms betulinic aldehyde to betulinate. And finally, the in vivo coexpression of CYP716A12 in engineered yeast cells together with β-amyrin synthase and CPR (Cyt P450 reductase, a redox partner of CYP) yielded two more intermediates, erythrodiol and with high probability oleanolic aldehyde. Hence, β-amyrin 28-oxidase catalyzed three sequential oxidative steps carrying out enzyme activities as β-amyrin 28-monooxygenase converting β-amyrin to erythrodiol, erythrodiol dehydrogenase catalyzing the formation of oleanolic aldehyde from erythrodiol and oleanolic aldehyde 28-monooxygenase which finally transforms oleanolic aldehyde to oleanolate.
2. uvaol + a reduced [NADPH-hemoprotein reductase] + dioxygen => ursolic aldehyde + an oxidized [NADPH-hemoprotein reductase] + H2O (EC 1.14.19)
   enzyme: uvaol dehydrogenase [Vitis vinifera], gene not recorded; evidence: PMID 22039103. Note: A cytochrome P450-dependent oxidase (CYP716A15) has been identified through gene coexpression analysis in Medicago truncatula with β-amyrin synthase as expressed reference protein. Two homologs of the Medicago truncatula CYP716A12, i.e. CYP716A15 and CYP716A17 (75.3 and 75.1% amino acid identities, respectively), have been obtained from the cytochrome P450's listed for Vitis vinifera and tested for α-amyrin 28-oxidase activity. CYP716A15 was tested in in vivo and in vitro experiments with α-amyrin as substrate and found to be a multifunctional enzyme that functions as α-amyrin 28-oxidase. When expressed in insect cells the recombinant microsomes carrying CYP716A15 converted α-amyrin into ursolate in vitro. The in vivo coexpression of CYP716A12 in engineered yeast cells together with β-amyrin synthase and CPR (Cyt P450 reductase, a redox partner of CYP) yielded two more intermediates, uvaol and with high probability ursolic aldehyde. Hence, α-amyrin 28-oxidase catalyzed three sequential oxidative steps carrying out enzyme activities as α-amyrin 28-monooxygenase converting α-amyrin to uvaol, uvaol dehydrogenase catalyzing the formation of ursolic aldehyde from uvaol and ursolic aldehyde 28-monooxygenase which finally transforms ursolic aldehyde to ursolate. CYP716A15 was highly expressed in stem and fruit skin, especially at the young and intermediate stages.
   enzyme: uvaol dehydrogenase [Medicago truncatula], encoded by CYP716A12; evidence: PMID 22039103. Note: A cytochrome P450-dependent oxidase (CYP716A12) has been identified through gene coexpression analysis in Medicago truncatula with β-amyrin synthase as expressed reference protein. CYP716A12 was tested in in vivo and in vitro experiments with α-amyrin as substrate and found to be a multifunctional enzyme that functions as α-amyrin 28-oxidase. When expressed in insect cells the recombinant microsomes carrying CYP716A12 converted α-amyrin into ursolate, lupeol into betulinate and β-amyrin into oleanolate in vitro. The in vivo coexpression of CYP716A12 in engineered yeast cells together with β-amyrin synthase and CPR (Cyt P450 reductase, a redox partner of CYP) yielded two more intermediates, uvaol and with high probability ursolic aldehyde. Hence, α-amyrin 28-oxidase catalyzed three sequential oxidative steps carrying out enzyme activities as α-amyrin 28-monooxygenase converting α-amyrin to uvaol, uvaol dehydrogenase catalyzing the formation of ursolic aldehyde from uvaol and ursolic aldehyde 28-monooxygenase which finally transforms ursolic aldehyde to ursolate. Furthermore, the in vivo coexpression of CYP716A12 in engineered yeast cells together with β-amyrin synthase and CPR (Cyt P450 reductase, a redox partner of CYP) yielded two more intermediates, betulin and with high probability betulinic aldehyde. Hence, lupeol 28-oxidase catalyzed three sequential oxidative steps carrying out enzyme activities as lupeol 28-monooxygenase converting lupeol to betulin, betulin dehydrogenase catalyzing the formation of betulinic aldehyde from betulin and betulinc aldehyde 28-monooxygenase which finally transforms betulinic aldehyde to betulinate. And finally, the in vivo coexpression of CYP716A12 in engineered yeast cells together with β-amyrin synthase and CPR (Cyt P450 reductase, a redox partner of CYP) yielded two more intermediates, erythrodiol and with high probability oleanolic aldehyde. Hence, β-amyrin 28-oxidase catalyzed three sequential oxidative steps carrying out enzyme activities as β-amyrin 28-monooxygenase converting β-amyrin to erythrodiol, erythrodiol dehydrogenase catalyzing the formation of oleanolic aldehyde from erythrodiol and oleanolic aldehyde 28-monooxygenase which finally transforms oleanolic aldehyde to oleanolate.
3. ursolic aldehyde + a reduced [NADPH-hemoprotein reductase] + dioxygen => ursolate + an oxidized [NADPH-hemoprotein reductase] + H2O + H+ (EC 1.14.13)
   enzyme: ursolic aldehyde 28-monooxygenase [Vitis vinifera], gene not recorded; evidence: PMID 22039103. Note: A cytochrome P450-dependent oxidase (CYP716A15) has been identified through gene coexpression analysis in Medicago truncatula with β-amyrin synthase as expressed reference protein. Two homologs of the Medicago truncatula CYP716A12, i.e. CYP716A15 and CYP716A17 (75.3 and 75.1% amino acid identities, respectively), have been obtained from the cytochrome P450's listed for Vitis vinifera and tested for α-amyrin 28-oxidase activity. CYP716A15 was tested in in vivo and in vitro experiments with α-amyrin as substrate and found to be a multifunctional enzyme that functions as α-amyrin 28-oxidase. When expressed in insect cells the recombinant microsomes carrying CYP716A15 converted α-amyrin into ursolate in vitro. The in vivo coexpression of CYP716A12 in engineered yeast cells together with β-amyrin synthase and CPR (Cyt P450 reductase, a redox partner of CYP) yielded two more intermediates, uvaol and with high probability ursolic aldehyde. Hence, α-amyrin 28-oxidase catalyzed three sequential oxidative steps carrying out enzyme activities as α-amyrin 28-monooxygenase converting α-amyrin to uvaol, uvaol dehydrogenase catalyzing the formation of ursolic aldehyde from uvaol and ursolic aldehyde 28-monooxygenase which finally transforms ursolic aldehyde to ursolate. CYP716A15 was highly expressed in stem and fruit skin, especially at the young and intermediate stages.
   enzyme: ursolic aldehyde 28-monooxygenase [Medicago truncatula], encoded by CYP716A12; evidence: PMID 22039103. Note: A cytochrome P450-dependent oxidase (CYP716A12) has been identified through gene coexpression analysis in Medicago truncatula with β-amyrin synthase as expressed reference protein. CYP716A12 was tested in in vivo and in vitro experiments with α-amyrin as substrate and found to be a multifunctional enzyme that functions as α-amyrin 28-oxidase. When expressed in insect cells the recombinant microsomes carrying CYP716A12 converted α-amyrin into ursolate, lupeol into betulinate and β-amyrin into oleanolate in vitro. The in vivo coexpression of CYP716A12 in engineered yeast cells together with β-amyrin synthase and CPR (Cyt P450 reductase, a redox partner of CYP) yielded two more intermediates, uvaol and with high probability ursolic aldehyde. Hence, α-amyrin 28-oxidase catalyzed three sequential oxidative steps carrying out enzyme activities as α-amyrin 28-monooxygenase converting α-amyrin to uvaol, uvaol dehydrogenase catalyzing the formation of ursolic aldehyde from uvaol and ursolic aldehyde 28-monooxygenase which finally transforms ursolic aldehyde to ursolate. Furthermore, the in vivo coexpression of CYP716A12 in engineered yeast cells together with β-amyrin synthase and CPR (Cyt P450 reductase, a redox partner of CYP) yielded two more intermediates, betulin and with high probability betulinic aldehyde. Hence, lupeol 28-oxidase catalyzed three sequential oxidative steps carrying out enzyme activities as lupeol 28-monooxygenase converting lupeol to betulin, betulin dehydrogenase catalyzing the formation of betulinic aldehyde from betulin and betulinc aldehyde 28-monooxygenase which finally transforms betulinic aldehyde to betulinate. And finally, the in vivo coexpression of CYP716A12 in engineered yeast cells together with β-amyrin synthase and CPR (Cyt P450 reductase, a redox partner of CYP) yielded two more intermediates, erythrodiol and with high probability oleanolic aldehyde. Hence, β-amyrin 28-oxidase catalyzed three sequential oxidative steps carrying out enzyme activities as β-amyrin 28-monooxygenase converting β-amyrin to erythrodiol, erythrodiol dehydrogenase catalyzing the formation of oleanolic aldehyde from erythrodiol and oleanolic aldehyde 28-monooxygenase which finally transforms oleanolic aldehyde to oleanolate.

Genes (1): CYP716A12

The pathway described above is: ursolate biosynthesis

Identifier: PWY-7068
Pathway class: Triterpenoid Biosynthesis
Linked pathways: α-amyrin -> α-amyrin biosynthesis
Expected taxonomic range: Spermatophyta
References: PMID 18835348, 22427843, 22549898, 19520182, 22430119, 22039103, 18779566, 22128119

Summary:
Ursolate is a pentacyclic triterpenoic acid that occurs naturally in many plants. As many other triterpenoids ursolate (ursolic acid) has been reported to exhibit a variety of pharmacological effects such as antibacterial and cytotoxic activity [PMID 18835348], preventing and treatment of various cancers [PMID 22427843] [PMID 22549898], anti-human immunodeficiency virus (HIV) activities [PMID 19520182] and is considered as potential anti-Alzheimer's disease therapeutic [PMID 22430119]. The cyclization of 2,3-oxidosqualene to form α-amyrin in this pathway is catalyzed by a oxidosqualene cyclase (α-amyrin synthase) (see epoxysqualene biosynthesis). A microsomal cytochrome P450-dependent oxidase (CYP716A12) catalyzes a series of oxidation reactions at C-28 of the α-amyrin backbone which results in the formation of ursolate through the intermediates uvaol and probably ursolic aldehyde. The multifunctional α-amyrin 28-oxidase (CYP716A12) was not only able to carry out the three sequential oxidation steps from α-amyrin towards ursolate but was also found to catalyze the three-step-oxidation of both lupeol to form betulinate (acting as lupeol 28-oxidase, see betulinate biosynthesis) and β-amyrin to biosynthesize oleanolate (acting as β-amyrin 28-oxidase, see oleanolate biosynthesis) [PMID 22039103]. Besides the multifunctional Medicago lupeol 28-oxidase another cytochrome P450-dependent oxidase (CYP716A15) has been identified in Vitis vinifera through coexpression analysis and shown to catalyze the same series of oxidations on C-28 of the α-amyrin core structure to form ursolate [PMID 22039103]. Such multifunctional cytochrome P450's functionalizing substrate backbones with a series of oxidative steps have also been reported in the formation of another triterpenoid, i.e. glycyrrhetinate (see glycyrrhetinate biosynthesis) where β-amyrin 11-oxidase (CYP88D6) and 11-oxo-β-amyrin 30-oxidase (CYP72A154) have been shown to carry out a sequential two (on C-11) and three-step substrate oxidation (on C-30), respectively [PMID 18779566] [PMID 22128119].
